7-(4,6-di-tert-butylpyrimidin-2-yl)-3-(4-trifluoromethoxyphenyl)-5,6,7,8-tetrahydro(1,2,4)triazolo(4,3-a)pyrazine
Mus musculus, Comparative Toxicogenomics Database, MeSH C000606936

Effects on cell and tissue processes:
- 7-(4,6-di-tert-butylpyrimidin-2-yl)-3-(4-trifluoromethoxyphenyl)-5,6,7,8-tetrahydro(1,2,4)triazolo(4,3-a)pyrazine affects acylglycerol metabolic process, in Intestine, Small (PMID 25857225)
- [7-(4,6-di-tert-butylpyrimidin-2-yl)-3-(4-trifluoromethoxyphenyl)-5,6,7,8-tetrahydro(1,2,4)triazolo(4,3-a)pyrazine affects acylglycerol metabolic process] which results in increased abundance of Monoglycerides, in Intestine, Small (PMID 25857225)
- 7-(4,6-di-tert-butylpyrimidin-2-yl)-3-(4-trifluoromethoxyphenyl)-5,6,7,8-tetrahydro(1,2,4)triazolo(4,3-a)pyrazine affects fatty acid metabolic process, in Intestine, Small (PMID 25857225)
- [7-(4,6-di-tert-butylpyrimidin-2-yl)-3-(4-trifluoromethoxyphenyl)-5,6,7,8-tetrahydro(1,2,4)triazolo(4,3-a)pyrazine affects fatty acid metabolic process] which results in increased abundance of Fatty Acids, in Intestine, Small (PMID 25857225)
- 7-(4,6-di-tert-butylpyrimidin-2-yl)-3-(4-trifluoromethoxyphenyl)-5,6,7,8-tetrahydro(1,2,4)triazolo(4,3-a)pyrazine results in decreased methionine-glyoxylate transaminase activity, in Intestines, Microsomes (PMID 25857225)
- 7-(4,6-di-tert-butylpyrimidin-2-yl)-3-(4-trifluoromethoxyphenyl)-5,6,7,8-tetrahydro(1,2,4)triazolo(4,3-a)pyrazine results in decreased methionine-glyoxylate transaminase activity, in Intestines (PMID 25857225)
- 7-(4,6-di-tert-butylpyrimidin-2-yl)-3-(4-trifluoromethoxyphenyl)-5,6,7,8-tetrahydro(1,2,4)triazolo(4,3-a)pyrazine affects triglyceride metabolic process, in Intestine, Small (PMID 25857225)
- [7-(4,6-di-tert-butylpyrimidin-2-yl)-3-(4-trifluoromethoxyphenyl)-5,6,7,8-tetrahydro(1,2,4)triazolo(4,3-a)pyrazine affects triglyceride metabolic process] which affects the abundance of Triglycerides, in Intestine, Small (PMID 25857225)
